L-isoleucine biosynthesis in Dehalococcoides mccartyi (strain ATCC BAA-2100 / JCM 16839 / KCTC 5957 / BAV1)

Class: Amino-acid biosynthesis

Sub-pathway: L-isoleucine from 2-oxobutanoate
Step 2 of 4: Ketol-acid reductoisomerase (NADP(+)), gene ilvC (DehaBAV1_0750), UniProt A5FR44, EC 1.1.1.86
  (2R)-2,3-dihydroxy-3-methylbutanoate + NADP(+) = (2S)-2-acetolactate + NADPH + H(+) [RHEA:22068]
  (2R,3R)-2,3-dihydroxy-3-methylpentanoate + NADP(+) = (S)-2-ethyl-2-hydroxy-3-oxobutanoate + NADPH + H(+) [RHEA:13493]
  Cofactors: Mg(2+)
  Function: Involved in the biosynthesis of branched-chain amino acids (BCAA). Catalyzes an alkyl-migration followed by a ketol-acid reduction of (S)-2-acetolactate (S2AL) to yield (R)-2,3-dihydroxy-isovalerate. In the isomerase reaction, S2AL is rearranged via a Mg-dependent methyl migration to produce 3-hydroxy-3-methyl-2-ketobutyrate (HMKB). In the reductase reaction, this 2-ketoacid undergoes a metal-dependent reduction by NADPH to yield (R)-2,3-dihydroxy-isovalerate.
  Evidence for the pathway: by sequence model
Step 3 of 4: Dihydroxy-acid dehydratase, gene ilvD (DehaBAV1_0753), UniProt A5FR35, EC 4.2.1.9
  (2R)-2,3-dihydroxy-3-methylbutanoate => 3-methyl-2-oxobutanoate + H2O [RHEA:24809]
  (2R,3R)-2,3-dihydroxy-3-methylpentanoate => (S)-3-methyl-2-oxopentanoate + H2O [RHEA:27694]
  Cofactors: [2Fe-2S] cluster, Mg(2+)
  Evidence for the pathway: by sequence model
